Type: synthetic organic

Targets:
1. cyclin dependent kinase 9 [CDK9] (inhibitor, inhibition; pIC50 7.9; human; PMID 28961375)
2. cyclin dependent kinase 9 [CDK9] (inhibitor, inhibition; pIC50 6.4; human; PMID 34264057)

Ligand: atuveciclib